Pyridoxine 5'-phosphate biosynthesis in Prochlorococcus marinus (strain MIT 9215)

Class: Cofactor biosynthesis

Sub-pathway: pyridoxine 5'-phosphate from D-erythrose 4-phosphate
Step 5 of 5: Pyridoxine 5'-phosphate synthase, gene pdxJ (P9215_12431), UniProt A8G5H7, EC 2.6.99.2
  3-amino-2-oxopropyl phosphate + 1-deoxy-D-xylulose 5-phosphate = pyridoxine 5'-phosphate + phosphate + 2 H2O + H(+) [RHEA:15265]
  Location: Cytoplasm
  Function: Catalyzes the complicated ring closure reaction between the two acyclic compounds 1-deoxy-D-xylulose-5-phosphate (DXP) and 3-amino-2-oxopropyl phosphate (1-amino-acetone-3-phosphate or AAP) to form pyridoxine 5'-phosphate (PNP) and inorganic phosphate.
  Evidence for the pathway: by sequence model
